Text mining of the figure suggests these Homo sapiens genes: HRG, CPB2, PAH, GC, CAMK2B, STMN2, SPP2, CHRNB2, LEP, CALCA, SERPINA10, GAL, CRP, TAGLN3, ELAVL3, SNAP25, NPY, CHAT, SFTPD, KRT5, ATP12A, ALB, NEFH, SV2A, CCKBR, ATP4A, SFTPA1, SFTPB, SLC5A2, HMGCS2, ALDOB, SCGB1A1, FOXD1, SPRR2D, SPRR2F, SPRR2E, SPRR2A, SPRR2G, CASP14, HPX, AMBP, NTS, FOXG1, NTRK2, SH3GL2, SYNPR, PLA2G2A

Caption: Dissection of protein-to-protein interaction. (A–D) Top four clusters in the protein-to-protein interaction (PPI) network. Line thickness indicates the strength of data support. (E) GO enrichment analysis of the four clusters, respectively.
Paper: Genomic And Tumor Microenvironment Differences Between Cell Cycle Progression Pathway Altered/Non-Altered Patients With Lung Adenocarcinoma. Guangyao Shan, et al. Front Oncol. 2022;12:843528. PMC8919059, F5
Pathway figure: Genomic And Tumor Microenvironment Differences Between Cell Cycle Progression Pathway Altered/Non-Altered Patients With Lung Adenocarcinoma
